pararosaniline
Electrophorus electricus, Comparative Toxicogenomics Database, MeSH C005409

Pararosaniline results in decreased activity of protein:
- ACHE (PMID 18571634)
